Compound: Dihydroalbocycline
KEGG compound C15753

Properties
* Formula: C18H30O4
* Exact mass: 310.2144
* Mol weight: 310.43
* Sequence: 0 Mak  1 Mte  2 Mad  3 Mtk  4 Mad  5 Mte  6 Man
* Type: PK
* Organism: Streptomyces venezuelae

Cross-references
* CAS: 67003-69-4
* PubChem: 47205079
* ChEBI: 80081
* KNApSAcK: C00016029
* J-GLOBAL: J940.025G
